Phopsphorylated serine/threonine-protein kinase STE7 (Serine/threonine-protein kinase STE7, STE7, UniProt P06784)

Organism: Saccharomyces cerevisiae S288C
Modifications: Phosphate on STE7
EC: 2.7.12.2

Function:
Ste7p is a member of the MAP kinase (MAPK or MEK) family that is involved in both the mating and filamentous growth signaling pathways. Eukaryotic cells use mitogen-activated protein kinase (MAPK) cascades to sense changes in their environment and transmit the signal to the nucleus to activate the proper response. Yeast cells use a conserved set of three MAP kinases to induce both the mating and filamentous growth pathways. Two of the kinases, Ste11p (MAPKK or MEKK) and Ste7p (MAPKK or MEK), are used in both pathways. Fus3p (MAPK) functions primarily in mating while Kss1p is involved in filamentation. The Ste5 protein serves as a scaffold that binds Ste11p, Ste7p, and Fus3p to ensure pathway specificity during the mating response. Both genetic and biochemical experiments have shown that the Ste11 kinase phosphorylates and activates Ste7p, then Ste7p subsequently phosphorylates Fus3p at threonine-180 and tyrosine-182. The kinase cascade culminates with the activation of the transcription factor Ste12p by Fus3p. - Yeast Genome

Regulation:
Serine/threonine-protein kinase STE11 activates (+) Phopsphorylated serine/threonine-protein kinase STE7